Riboflavin kinase (gene RFK, UniProt Q969G6, HMDBP01059, locus 9q21.13); also called ATP:riboflavin 5'-phosphotransferase, Flavokinase

Organism: Homo sapiens
EC: 2.7.1.26
Location: Cytoplasm
General function: Involved in riboflavin kinase activity
Specific function: Catalyzes the phosphorylation of riboflavin (vitamin B2) to form flavin-mononucleotide (FMN).
Domains: Flavokinase (PF01687)

Reactions:
reaction R00549 (experimental data)

Associated metabolites:
Flavin mononucleotide (PMID 17139284, 17016423, 10592235); Riboflavin (PMID 16081269, 15668000, 17290783, 16183635, 16962092, 21308351); Magnesium; Adenosine triphosphate; ADP

Pathways:
FMN biosynthesis; Riboflavin Metabolism (SMP00070); Riboflavin metabolism (map00740)

Gene Ontology:
Biological process: FMN biosynthetic process; riboflavin biosynthetic process
Cellular component: mitochondrion; cytosol
Function: riboflavin kinase activity; kinase activity; transferase activity, transferring phosphorus-containing groups; transferase activity; catalytic activity
Molecular function: ATP binding; riboflavin kinase activity; metal ion binding
Process: metabolic process; nitrogen compound metabolic process; riboflavin metabolic process; riboflavin biosynthetic process

References:
PMID 14702039, PMID 15489334, PMID 15164053, PMID 12623014